HSPC expansion mediated by prostaglandin biosynthesis enabled by slco2b1 Drer
Organism: Danio rerio
Type: Gene Ontology causal activity model
Gene products: slco2b1

Activities:
1. activity of slco2b1 [mutant phenotype: PMID 35924455]
   is causally upstream of or within prostaglandin metabolic process [mutant phenotype: PMID 35924455]
2. activity of slco2b1 [mutant phenotype: PMID 35924455]
   is causally upstream of or within hematopoietic stem cell proliferation [mutant phenotype: PMID 35924455]